Pathway figure: On-Off DSGCs in Gabra2 cKO mice show reduced direction selectivity and reduced null-direction inhibition in the noisy background
Paper: Preserving inhibition with a disinhibitory microcircuit in the retina. Qiang Chen, et al. eLife. 2020;9:e62618. PMC7728437, F1
Text mining of the figure suggests these Homo sapiens genes: WAC, GABRA2, HLA-DRB1

Caption: (a) Organization of a canonical disinhibitory microcircuit. (b) Schematic of disinhibitory motifs WAC-SAC-DSGC and SAC-SAC-DSGC in the direction-selective circuit. WAC, SAC, and DSGC receive light-evoked glutamatergic inputs from the photoreceptor-bipolar cell signaling pathway. DSGC axons leave the retina and innervate higher brain nuclei. (c-f) DSGC spiking activity (c) Upper: schematic of disinhibitory motifs in control mice. Lower: example spiking activity of a DSGC in the control group during a moving bar in the preferred (pref) and null directions in noise-free (upper traces) and noisy (lower traces) backgrounds. (d) Same as c, from a DSGC in the Gabra2 cKO group. (e) Summary plots of null-direction (left), preferred-direction (middle) spike counts and direction selectivity index (DSI, see Materials and methods) in control and Gabra2 cKO groups for moving bar in the noise-free background. Box plots represent minimum / first quartile / median / third quartile / maximum values for this and subsequent figures, dots represent individual cells. Control: n = 19 cells from 6 mice. Gabra2 cKO: n = 20 cells from 6 mice. (f) Same as (e) for moving bar in the noisy background. (g-j) DSGC IPSC . (g) Example bar-evoked IPSC traces of a DSGC in the control group during a moving bar in the preferred and null directions in noise-free (upper traces) and noisy (lower traces) backgrounds. Three individual trials (thin lines) and the mean (thick line) are shown. (h) Same as g, from a DSGC in Gabra2 cKO group. (i) Summary plots of preferred- (left) and null-direction (right) IPSC peak amplitudes in control and Gabra2 cKO groups for moving bar in the noise-free background. Control: n = 17 cells from 6 mice. Gabra2 cKO: n = 20 cells from 7 mice. (j) Same as I, for moving bar in the noisy background. See also –.Figure 1—source data 1.On-Off DSGCs inGabra2cKO mice show reduced direction selectivity and reduced null-direction inhibition in the noisy background.
